References for The Autographa californica Nuclear Polyhedrosis Virus Major Envelope Glycoprotein GP64 (GP64) Family (TC 1.G.15)

Apellaniz B., Huarte N., Largo E. and Nieva JL. (2014). The three lives of viral fusion peptides. Chem Phys Lipids. 181:40-55.
Li, Z. and G.W. Blissard. (2008). Functional analysis of the transmembrane (TM) domain of the Autographa californica multicapsid nucleopolyhedrovirus GP64 protein: substitution of heterologous TM domains. J. Virol. 82: 3329-3341.
Li, Z. and G.W. Blissard. (2009). The pre-transmembrane domain of the Autographa californica multicapsid nucleopolyhedrovirus GP64 protein is critical for membrane fusion and virus infectivity. J. Virol. 83: 10993-11004.